Text mining of the figure suggests these Homo sapiens genes: IL6, LTA, MT-CO2, MT-CO1, C2, PGD, LTB

Caption: The initiation and resolution of inflammation is regulated by numerous lipid mediators. Upon injury or insult, PLA2 cleaves membrane phospholipids to yield arachidonic acid derived prostaniods and leukotriens, which induce vasodilation and act as recruiting chemokines for infiltrating leukocyte. Prostaglandin (PG)E2 and 15Δ-PGJ2 may also act as pro-resolving mediators, initiating the production of specialized pro-resolving mediators (SPMs) though induction of 15-lipoxygenase (LO) expression. Lipoxins (LXs) are also generated in a trans-cellular manner involving neutrophils, plateles and resident tissue cells, such as epithelial cells. LO thus transforms AA into 15-Hydroxyeicosatetraenoic acid (HETE) and subsequently LXA4 or LXB4. Aspirin may also induce production of subsequently epi-LXs by acetylates cyclooxygenase (COX)-2 and shifting its activity from that of an endoperoxidase to a lipoxygenase, yielding 15-HETE and 15-epi-LXA4 or 15-epi-LXB4 though the action of 5-LO. ω-3 PUFA may also give rise to pro-resolving lipid mediators. Eicosapentaenoic acid (EPA) is converted by cytochrome P450 or acetylated COX-2 into 18R-HEPA, which can be further transformed by enzymatic epoxidation and 5-LO in leukocytes to form E series resolvins (RvE). Docosahexaenoic acid (DHA) may be converted into D series resolvins (RvD) by the sequential activation of 15-LO or acetylated COX-2 into 17R-HDHA, which is then transformed by enzymatic epoxidation and 5-LO to form D series resolvins (RvD). Protectins are similarly to resolvins generated from DHA, but via a separate pathway involving 15-LO and enzymatic epoxydation and hydrolysis, where 17S-H(p)-DHA serves as the intermediate product. MΦ mediator in resolving inflammation (maresin) are in human cells generated from DHA by a 12-LO, which forms 14S-HDHA. This product is then further modified into maresins by epoxidation and hydrolysis.
Paper: Obesity, immunomodulation and chronic kidney disease. Emma Börgeson, et al. Curr Opin Pharmacol. ;13(4):618-624. PMC4442271, F1
Pathway figure: Obesity, immunomodulation and chronic kidney disease
